Type: protein
Organism: Homo sapiens

Curated causal relations that act on it:
1. DVL3 (Segment polarity protein dishevelled homolog DVL-3) up-regulates [this protein] by binding.
  Evidence (PMID 10535959; Homo sapiens): Ckiepsilon was in a complex with axin and other downstream components of the wnt pathway, including dishevelled.
2. FAM83A (Scaffolding CK1 anchoring protein A) up-regulates the quantity of [this protein] by binding.
  Evidence (PMID 29789297; Homo sapiens, HEK-293 cell): We identified members of the FAM83 family of proteins as partners of CK1 in cells. All eight members of the FAM83 family (FAM83A–H) interacted with the α and α-like isoforms of CK1; FAM83A, -B, -E, and -H also interacted with the δ and ε isoforms of CK1. The intrinsic catalytic activity of CK1 is not affected by or required for the association of CK1 with FAM83 proteins. Our findings imply that the DUF1669 domains of FAM83 proteins anchor CK1 α, α-like, δ, and ε isoforms in specific subcellular compartments and potentially mediate their association with substrates.
3. FAM83B (Scaffolding CK1 anchoring protein B) up-regulates the quantity of [this protein] by binding.
  Evidence (PMID 29789297; Homo sapiens, HEK-293 cell): We identified members of the FAM83 family of proteins as partners of CK1 in cells. All eight members of the FAM83 family (FAM83A–H) interacted with the α and α-like isoforms of CK1; FAM83A, -B, -E, and -H also interacted with the δ and ε isoforms of CK1. The intrinsic catalytic activity of CK1 is not affected by or required for the association of CK1 with FAM83 proteins. Our findings imply that the DUF1669 domains of FAM83 proteins anchor CK1 α, α-like, δ, and ε isoforms in specific subcellular compartments and potentially mediate their association with substrates.
4. FAM83E (Scaffolding CK1 anchoring protein E) up-regulates the quantity of [this protein] by binding.
  Evidence (PMID 29789297; Homo sapiens, HEK-293 cell): We identified members of the FAM83 family of proteins as partners of CK1 in cells. All eight members of the FAM83 family (FAM83A–H) interacted with the α and α-like isoforms of CK1; FAM83A, -B, -E, and -H also interacted with the δ and ε isoforms of CK1. The intrinsic catalytic activity of CK1 is not affected by or required for the association of CK1 with FAM83 proteins. Our findings imply that the DUF1669 domains of FAM83 proteins anchor CK1 α, α-like, δ, and ε isoforms in specific subcellular compartments and potentially mediate their association with substrates.
5. FAM83H (Scaffolding CK1 anchoring protein H) up-regulates the quantity of [this protein] by binding.
  Evidence (PMID 29789297; Homo sapiens, HEK-293 cell): We identified members of the FAM83 family of proteins as partners of CK1 in cells. All eight members of the FAM83 family (FAM83A–H) interacted with the α and α-like isoforms of CK1; FAM83A, -B, -E, and -H also interacted with the δ and ε isoforms of CK1. The intrinsic catalytic activity of CK1 is not affected by or required for the association of CK1 with FAM83 proteins. Our findings imply that the DUF1669 domains of FAM83 proteins anchor CK1 α, α-like, δ, and ε isoforms in specific subcellular compartments and potentially mediate their association with substrates.
6. AMPK (complex: PRKAB2, PRKAG1, PRKAA2, PRKAA1, PRKAG3, PRKAG2, PRKAB1) up-regulates the activity of [this protein] by phosphorylation at Ser389 (RGAPANVsSSDLTGR).
  Evidence (PMID 17525164; in vitro): AMPK enhances mPer2 degradation and CKIɛ activity by phosphorylating Ser-389 of CKIɛ. One of the regulators of the period length is casein kinase Iepsilon (CKIepsilon), which by phosphorylating and inducing the degradation of the circadian clock component, mPer2, shortens the period length. AMPK phosphorylates Ser-389 of CKIepsilon, resulting in increased CKIepsilon activity and degradation of mPer2.
7. N-(2-aminoethyl)-5-chloroisoquinoline-8-sulfonamide (chemical) down-regulates [this protein] by chemical inhibition.
  Evidence (PMID 11524435; Homo sapiens): Cki-7, an inhibitor of ck1epsilon
8. [this protein] ([this protein]) down-regulates the activity of [this protein] by phosphorylation at Ser323 (RMGQLRGsATRALPP), Ser405 (EVSRIPAsQTSVPFD), Thr407 (SRIPASQtSVPFDHL), Thr337 (PGPPTGAtANRLRSA), Thr325 (GQLRGSAtRALPPGP), Thr334 (ALPPGPPtGATANRL), Ser408 (RIPASQTsVPFDHLG), Ser368 (NTSPRAIsRVDRERK).
  Evidence (PMID 10542239; Homo sapiens, HEK-293 cell): Amino acids Ser-323, Thr-325, Thr-334, Thr-337, Ser-368, Ser-405, Thr-407, and Ser-408 in the carboxyl-terminal tail of CKIepsilon were identified as probable in vivo autophosphorylation sites. A recombinant CKIepsilon protein with serine and threonine to alanine mutations eliminating these autophosphorylation sites was 8-fold more active than wild-type CKIepsilon using IkappaBalpha as a substrate. T

Regulated entity: CSNK1E
Identifier: P49674
Protein name: Casein kinase I isoform epsilon